Reaction: H(+) [side 1] + ADP [side 1] + verbascose [side 1] + phosphate [side 1] = ATP [side 1] + verbascose [side 2] + H2O [side 1]
Mass and charge balanced. Transport between compartments.
Compounds:
- H(+) (MNXM1; mnx:PROTON), H, charge 1, SMILES [H+]
- ADP (MNXM40333; chebi:456216), C10H12N5O10P2, charge -3, SMILES NC1=NC=NC2=C1N=CN2[C@@H]1O[C@H](COP(=O)([O-])OP(=O)([O-])[O-])[C@@H](O)[C@H]1O
- verbascose (MNXM7880; chebi:28586), C30H52O26, charge 0, SMILES OC[C@H]1O[C@H](OC[C@H]2O[C@H](OC[C@H]3O[C@H](OC[C@H]4O[C@H](O[C@]5(CO)O[C@H](CO)[C@@H](O)[C@@H]5O)[C@H](O)[C@@H](O)[C@@H]4O)[C@H](O)[C@@H](O)[C@H]3O)[C@H](O)[C@@H](O)[C@H]2O)[C@H](O)[C@@H](O)[C@H]1O
- phosphate (MNXM9; chebi:43474), HO4P, charge -2, SMILES [H]OP(=O)([O-])[O-]
- ATP (MNXM3; chebi:30616), C10H12N5O13P3, charge -4, SMILES NC1=NC=NC2=C1N=CN2[C@@H]1O[C@H](COP(=O)([O-])OP(=O)([O-])OP(=O)([O-])[O-])[C@@H](O)[C@H]1O
- H2O (WATER; mnx:WATER), H2O, charge 0, SMILES [H]O[H]

The same reaction in each source database:
- ModelSEED: H2O [inside] + ATP [inside] + Verbascose [outside] = ADP [inside] + Phosphate [inside] + H+ [inside] + Verbascose [inside]

Names: ATP phosphohydrolase (disaccharide-importing); 3.6.3.18-RXN.ce.metaexp.CPD-8065_CPD-8065; oligosaccharide-transporting ATPase
EC numbers: 3.6.3.18 (Transferred entry: 7.5.2.2)
Source identifiers: ModelSEED rxn18562
MetaNetX MNXR174881
